fenugreek seed meal
Homo sapiens, Comparative Toxicogenomics Database, MeSH C056164

Fenugreek seed meal results in increased phosphorylation of protein:
- AKT1, GSK3A, GSK3B, INSR, SLC2A2 (PMID 26835874)

Fenugreek seed meal affects the expression of mRNA:
- GCK, SREBF1 (PMID 26835874)

Fenugreek seed meal results in increased secretion of protein modified form:
- CASP1 (PMID 28484691)

Fenugreek seed meal results in increased secretion of protein:
- IL1B (PMID 28484691)

Interactions in context:
- benzyloxycarbonyl-valyl-alanyl-aspartyl-fluoromethane inhibits the reaction [fenugreek seed meal results in increased secretion of IL1B protein] (PMID 28484691)

Effects on cell and tissue processes:
- fenugreek seed meal results in increased positive regulation of cell death, in Leukocytes, Mononuclear, Cells, Cultured (PMID 28484691)
- fenugreek seed meal results in decreased positive regulation of cellular metabolic process, in Leukocytes, Mononuclear, Cells, Cultured (PMID 28484691)
- fenugreek seed meal results in increased positive regulation of glucose import, in Hep G2 Cells (PMID 26835874)
